MNXR154258: Acyl-CoA: diacylglycerol acyltransferase (20:5(5Z,8Z,11Z,14Z,17Z)/20:5(5Z,8Z,11Z,14Z,17Z)/20:4(5Z,8Z,11Z,14Z))

Reaction: 1,2-Diacyl-sn-glycerol(20:5(5Z,8Z,11Z,14Z,17Z)/20:5(5Z,8Z,11Z,14Z,17Z)) + (5Z,8Z,11Z,14Z)-eicosatetraenoyl-CoA = Triacylglycerol (20:5(5Z,8Z,11Z,14Z,17Z)/20:5(5Z,8Z,11Z,14Z,17Z)/20:4(5Z,8Z,11Z,14Z)) + CoA
Not balanced or not checked.

The same reaction in each source database:
- BiGG ACOADAGAT_EPA_EPA_ARA_c (Acyl-CoA: diacylglycerol acyltransferase (20:5(5Z,8Z,11Z,14Z,17Z)/20:5(5Z,8Z,11Z,14Z,17Z)/20:4(5Z,8Z,11Z,14Z))): Coenzyme A + Triacylglycerol (20:5(5Z,8Z,11Z,14Z,17Z)/20:5(5Z,8Z,11Z,14Z,17Z)/20:4(5Z,8Z,11Z,14Z)) = C20:4-CoA + 1,2-Diacyl-sn-glycerol(20:5(5Z,8Z,11Z,14Z,17Z)/20:5(5Z,8Z,11Z,14Z,17Z))
